Organism: Homo sapiens

Regulation collected from pathway and interaction resources:
Binding partners, no direction known: APP [HINT, InnateDB; PMID 21244100, 21832049]

Intercellular roles and location: intracellular

Target: VCY1B
Identifier: O14598
Protein name: Testis-specific basic protein Y 1